# Mephenoxalone (INN)
KEGG drug D07318
Also called: Dorsiflex (TN)

Properties:
Formula: C11H13NO4
Exact mass: 223.0845
Mol weight: 223.22

Efficacy:
Antianxiety, Muscle relaxant

Classification:
Anatomical Therapeutic Chemical (ATC) classification > N NERVOUS SYSTEM > N05 PSYCHOLEPTICS > N05B ANXIOLYTICS > N05BX Other anxiolytics > N05BX01 Mephenoxalone

Comment:
ATC code: N05BX01

Cross-references:
CAS: 70-07-5
PubChem: 51091655
LigandBox: D07318
J-GLOBAL: J4.872K
